Pathway figure: Carrageenan From Kappaphycus alvarezii (Rhodophyta, Solieriaceae): Metabolism, Structure, Production, and Application
Paper: Carrageenan From Kappaphycus alvarezii (Rhodophyta, Solieriaceae): Metabolism, Structure, Production, and Application. Rennielyn Rupert, et al. Front Plant Sci. 2022;13:859635. PMC9127731, F2

Caption: The proposed carrageenan synthesis pathway in red algae (adapted and modified from ; ).
